NOVA1: innate immunity interactions
Curated in InnateDB. Organism: Homo sapiens.

Phosphorylation of NOVA1 by SRPK1 (phosphorylation reaction; SRPK1 as enzyme, NOVA1 as enzyme target). protein kinase assay, PMID 23602568